PIANP
Organism: Homo sapiens
Protein name: PILR alpha-associated neural protein

Receptors in cell-cell communication lists:
PILRA (Paired immunoglobulin-like type 2 receptor alpha): listed by ConnectomeDB2025; PMID 21241660